Reduction, progesterone uptake, decresed maturation
Key event 1694, AOP-Wiki

Level of organisation: Cellular
Upstream events: Decreased, Progesterone levels
Downstream events: Impaired ovulation

Part of:
- Luteinizing hormone receptor antagonism leading to reproductive dysfunction (AOP 309, as key event)